Organism: Saccharomyces cerevisiae S288C
EC: 2.5.1.47
Copies in the complex: 2

Reactions catalysed
Hydrogen sulfide + O-Acetylserine <=> L-Cysteine + Acetic acid + Hydrogen Ion
L-Cysteine => Hydrogen Ion + Hydrogen sulfide + 2-Aminoacrylic acid

Enzyme or complex: cysteine synthase B (Putative cysteine synthase, YGR012W, UniProt P53206)